ZNF585B: pathway-derived functional interactions
Reactome functional interaction network. Organism: Homo sapiens.

ZNF585B is acted on by [expression control] YY1.